# HSF1
Organism: Homo sapiens
Identifier: Q00613
Protein name: Heat shock factor protein 1

Regulation collected from pathway and interaction resources:
- MAPK3 (Mitogen-activated protein kinase 3) inhibits (majority of sources) or activates HSF1 [HINT, HPRD, HPRD-phos, InnateDB, PhosphoPoint, PhosphoSite, REACH, RLIMS-P, SIGNOR, Sparser, Wang, iPTMnet, phosphoELM; PMID 10747973, 9155018, 18212344, 18669648, 19413330, 19651622, 19664994, 20068231, 20166139, 8940068, 15302935, 17081983, 22768106, 24126052, 24516381, 24954509, 25024384, 25406061, 25752395, 26010766, 26340096, 26359349, 27105490, 27354066, 27487129, 27605553, 27639166, 27791982, 27997575, 28618124, 30138434, 31614463, 31657478, 31940498, 32959058, 33268814, 33461973, 34363019, 34922589, 12917326, 22172248, 28890254]
- CAMK2A (Calcium/calmodulin-dependent protein kinase type II subunit alpha) activates HSF1 [HPRD, HPRD-phos, PhosphoPoint, PhosphoSite, SIGNOR, iPTMnet, phosphoELM; PMID 11447121, 15302935, 15760475, 22496356, 23587601, 24746225, 25380824, 25963659, 26193369, 26361762, 28415561, 33177089]
- GSK3B (Glycogen synthase kinase-3 beta) inhibits HSF1 [HPRD, NetworKIN, PhosphoPoint, PhosphoSite, REACH, Reactome, SIGNOR, SPIKE, Sparser, iPTMnet, phosphoELM; PMID 12665592, 15302935, 17081983, 17570479, 22172248, 25901028, 27377031, 28194040, 28890254, 8940068, 16568235]
- GSK3A (Glycogen synthase kinase-3 alpha) acts on HSF1 [HPRD, HPRD-phos, PhosphoPoint, PhosphoSite, iPTMnet, phosphoELM; PMID 12665592, 18212344, 18669648, 19413330, 19651622, 19664994, 20068231, 20166139, 15302935, 17081983]
- MAPK13 (Mitogen-activated protein kinase 13) acts on HSF1 [PhosphoSite; PMID 12646186, 12665592, 12917326, 16371476, 33493517, 34239690, 8940068, 9535852]
- MAPK8 (Mitogen-activated protein kinase 8) inhibits (majority of sources) or activates HSF1 [HINT, HPRD, HPRD-phos, InnateDB, PhosphoNetworks, PhosphoPoint, PhosphoSite, SIGNOR, Wang, iPTMnet, phosphoELM; PMID 10747973, 27043084, 18669648, 18767875, 19651622, 20068231, 20166139, 17081983]
- MTOR (Serine/threonine-protein kinase mTOR) acts on HSF1 [PhosphoSite, REACH, RLIMS-P, Sparser, iPTMnet; PMID 22768106, 24384723, 24469056, 24954509, 28415561, 28540808, 29316077, 31614463]
- MAPKAPK2 (MAP kinase-activated protein kinase 2) inhibits (majority of sources) or activates HSF1 [HPRD, IntAct, PhosphoSite, REACH, Reactome, SIGNOR, SPIKE, Sparser, Wang, dbPTM, iPTMnet, phosphoELM; PMID 16278218, 29661921, 19936221, 21687820, 23863046, 24705157, 17145710]
- PLK1 (Serine/threonine-protein kinase PLK1) inhibits (majority of sources) or activates HSF1 [PhosphoSite, REACH, RLIMS-P, SIGNOR, Sparser, Wang, iPTMnet, phosphoELM; PMID 15661742, 19934326, 18794143, 27354066, 32331382, 35053319]
- MAPK9 (Mitogen-activated protein kinase 9) acts on HSF1 [HPRD, PhosphoPoint, PhosphoSite, REACH, SPIKE, phosphoELM; PMID 11527157, 10747973, 17081983, 22364742, 16189514]
- DNAJB1 (DnaJ homolog subfamily B member 1) inhibits (majority of sources) or activates HSF1 [HPRD, SPIKE, Wang; PMID 9499401, 9869631, 16189514]
- HSBP1 (Heat shock factor-binding protein 1) inhibits HSF1 [HPRD, Lit-BM-17, SIGNOR, SPIKE; PMID 9649501, 9869631, 16189514]
- MAPK1 (Mitogen-activated protein kinase 1) acts on HSF1 [HPRD, InnateDB, NetworKIN, PhosphoSite, REACH, Sparser, iPTMnet, phosphoELM; PMID 10747973, 17570479, 12646186]
- PRKACA (cAMP-dependent protein kinase catalytic subunit alpha) activates HSF1 [HPRD, PhosphoSite, RLIMS-P, SIGNOR, iPTMnet; PMID 21085490, 22216146, 31516744]
- AKT1 (RAC-alpha serine/threonine-protein kinase) activates HSF1 [PhosphoSite, REACH, SIGNOR, Sparser; PMID 32408596, 35080342]
- CAMK2B (Calcium/calmodulin-dependent protein kinase type II subunit beta) acts on HSF1 [PhosphoPoint, PhosphoSite; PMID 11447121, 15302935]
- CAMK2D (Calcium/calmodulin-dependent protein kinase type II subunit delta) acts on HSF1 [PhosphoNetworks, PhosphoPoint, PhosphoSite, iPTMnet; PMID 11447121, 15302935]
- CAMK2G (Calcium/calmodulin-dependent protein kinase type II subunit gamma) acts on HSF1 [PhosphoPoint, PhosphoSite; PMID 11447121, 15302935]
- CSNK2A1 (Casein kinase II subunit alpha) activates HSF1 [HPRD, PhosphoPoint, PhosphoSite, SIGNOR, iPTMnet, phosphoELM; PMID 12659875, 15302935]
- CSNK2A2 (Casein kinase II subunit alpha') activates HSF1 [HPRD, PhosphoPoint, PhosphoSite, SIGNOR, iPTMnet, phosphoELM; PMID 12659875, 15302935]
- MAP2K1 (Dual specificity mitogen-activated protein kinase kinase 1) activates HSF1 [PhosphoSite, REACH, SIGNOR, Sparser, iPTMnet; PMID 25679764, 35080342]
- MAPK10 (Mitogen-activated protein kinase 10) acts on HSF1 [HPRD, PhosphoPoint, PhosphoSite, phosphoELM; PMID 10747973, 17081983]
- PIM2 (Serine/threonine-protein kinase pim-2) acts on HSF1 [PhosphoSite, REACH, Sparser; PMID 31409638, 32408596]
- PRKAA1 (5'-AMP-activated protein kinase catalytic subunit alpha-1) acts on HSF1 [PhosphoSite, Sparser; PMID 28183718, 28890254]
- TAF1 (Transcription initiation factor TFIID subunit 1) acts on HSF1 [HPRD, PhosphoPoint, SPIKE; PMID 11005381, 16713569]
- AKT2 (RAC-beta serine/threonine-protein kinase) activates HSF1 [PhosphoSite, REACH, SIGNOR, Sparser; PMID 35080342]
- DYRK2 (Dual specificity tyrosine-phosphorylation-regulated kinase 2) activates HSF1 [PhosphoNetworks, PhosphoSite, REACH, SIGNOR, Wang; PMID 33268814]
- HIPK3 (Homeodomain-interacting protein kinase 3) activates HSF1 [SIGNOR; PMID 18793336]
- MAPK14 (Mitogen-activated protein kinase 14) acts on HSF1 [NetworKIN, PhosphoSite; PMID 17570479]
- PRKCQ (Protein kinase C theta type) activates HSF1 [SIGNOR; PMID 23352416]
- PRKDC (DNA-dependent protein kinase catalytic subunit) acts on HSF1 [HPRD, PhosphoPoint; PMID 9325337]
- Signalling regulators without a cited paper, each acts on HSF1: AKT3, MAPK11, MAPK12 [PhosphoSite]; DAPK1 [PhosphoSite, iPTMnet]; MAPK15, MAPK4, MAPK6, MAPK7, NLK [HPRD, PhosphoSite, phosphoELM]
- Signalling regulators without a cited paper, each activates HSF1: GNL1, HSPB1, NPPA, PLA2G1B, PRL, TGFBR2, TP73 [Wang]; MAP2K2, NEK6, RPS6KB1 [PhosphoNetworks, Wang]
- SIRT1 (NAD-dependent protein deacetylase sirtuin-1) induces transcription of HSF1 [TRRUST; PMID 19229036, 23349863]
- CEBPB (CCAAT/enhancer-binding protein beta) induces transcription of HSF1 [ExTRI, TRRUST, DoRothEA confidence D; PMID 11801594]
- NCOA6 (Nuclear receptor coactivator 6) induces transcription of HSF1 [TRRUST; PMID 14960326]
- TP53 (Cellular tumor antigen p53) induces transcription of HSF1 [TRRUST, DoRothEA confidence D; PMID 20180806]
- YY1 (Transcriptional repressor protein YY1) induces transcription of HSF1 [DoRothEA-A, HOCOMOCO, JASPAR, ORegAnno, DoRothEA confidence A; PMID 22951020]
- Transcription factors without a cited paper, each induces transcription of HSF1: SP1 [TFactS]
- Hsr1 acts on HSF1 [lncrnadb; PMID 16554823]
- Phosphorylation at Thr120 by PIM2 [PhosphoSite, REACH, Sparser; PMID 32408596]
- Phosphorylation at Ser121 by MAPKAPK2 [HPRD, KEA, PhosphoSite, REACH, Reactome, SIGNOR, Sparser, dbPTM, phosphoELM; PMID 16278218, 19936221, 21687820, 23863046, 24705157]; PRKAA1 [PhosphoSite, Sparser; PMID 28183718, 28890254]
- Phosphorylation at Thr142 by CSNK2A1 [HPRD, KEA, PhosphoSite, SIGNOR, phosphoELM; PMID 12659875, 15302935]; CSNK2A2 [HPRD, KEA, PhosphoSite, SIGNOR, phosphoELM; PMID 12659875, 15302935]; AKT1 [REACH, SIGNOR, Sparser; PMID 35080342]
- Phosphorylation at Ser216 by PLK1 [PhosphoSite, REACH, RLIMS-P, SIGNOR, Sparser; PMID 18794143, 32331382, 35053319]
- Phosphorylation at Ser230 by CAMK2A [HPRD, KEA, PhosphoSite, SIGNOR, phosphoELM; PMID 11447121, 15302935]; CAMK2D [KEA, PhosphoNetworks; PMID 11447121, 15302935]; CAMK2B [KEA; PMID 11447121, 15302935]; CAMK2G [KEA; PMID 11447121, 15302935]; AKT1 [PhosphoSite, REACH, SIGNOR, Sparser; PMID 35080342]; AKT2 [PhosphoSite]; DAPK1 [PhosphoSite]; AKT3 [PhosphoSite]
- Phosphorylation at Ser241 by MAP2K1 [SIGNOR; PMID 35080342]
- Phosphorylation at Ser303 by GSK3B [HPRD, KEA, PhosphoSite, REACH, Reactome, SIGNOR, Sparser, phosphoELM; PMID 12665592, 15302935, 17081983, 17570479, 22172248, 25901028, 27377031, 28194040, 28890254, 8940068]; GSK3A [HPRD, KEA, PhosphoSite, phosphoELM; PMID 12665592, 18212344, 18669648, 19413330, 19651622, 19664994, 20068231, 20166139, 15302935, 17081983]; MAPK14 [KEA, PhosphoSite; PMID 17570479]; MAPK11 [PhosphoSite]; MAPK12 [PhosphoSite]; MTOR [PhosphoSite]; MAPK13 [PhosphoSite]
- Phosphorylation at Ser307 by MAPK3 [HPRD, KEA, PhosphoSite, REACH, RLIMS-P, SIGNOR, Sparser, phosphoELM; PMID 18212344, 18669648, 19413330, 19651622, 19664994, 20068231, 20166139, 8940068, 15302935, 17081983, 12917326, 22172248, 28890254]; MAPK14 [KEA, PhosphoSite; PMID 17570479]; MAPK1 [HPRD, PhosphoSite, REACH, Sparser, phosphoELM; PMID 12646186]; DYRK2 [PhosphoSite]; MAPK8 [HPRD, PhosphoNetworks, PhosphoSite, phosphoELM]; MAPK11 [PhosphoSite]; MAPK12 [PhosphoSite]; MAPK13 [PhosphoSite]; MAPK9 [HPRD, PhosphoSite, phosphoELM]; MAPK10 [HPRD, PhosphoSite, phosphoELM]; MAPK6 [HPRD, PhosphoSite, phosphoELM]; MAPK4 [HPRD, PhosphoSite, phosphoELM]; MAPK7 [HPRD, PhosphoSite, phosphoELM]; MAPK15 [HPRD, PhosphoSite, phosphoELM]; NLK [HPRD, PhosphoSite, phosphoELM]
- Phosphorylation at Ser320 by DYRK2 [PhosphoSite, REACH, SIGNOR; PMID 33268814]; PRKACA [HPRD, PhosphoSite, RLIMS-P, SIGNOR; PMID 21085490]
- Phosphorylation at Thr323 by DYRK2 [PhosphoSite]
- Phosphorylation at Ser326 by MTOR [PhosphoSite, REACH, RLIMS-P, Sparser; PMID 22768106, 24384723, 24469056, 24954509, 28415561, 28540808, 29316077, 31614463]; AKT1 [PhosphoSite, REACH, SIGNOR; PMID 32408596, 35080342]; MAP2K1 [PhosphoSite, REACH, SIGNOR, Sparser; PMID 25679764, 35080342]; DYRK2 [PhosphoSite, REACH, SIGNOR; PMID 33268814]; AKT2 [REACH, SIGNOR, Sparser; PMID 35080342]; MAPK3 [PhosphoSite]; MAPK11 [PhosphoSite]; MAPK12 [PhosphoSite]; MAPK14 [PhosphoSite]; MAPK1 [PhosphoSite]; MAPK13 [PhosphoSite]
- Phosphorylation at Ser344 by MAP2K1 [SIGNOR; PMID 35080342]
- Phosphorylation at Ser363 by MAPK8 [HPRD, KEA, PhosphoNetworks, PhosphoSite, SIGNOR, phosphoELM; PMID 10747973, 18669648, 18767875, 19651622, 20068231, 20166139, 17081983]; MAPK9 [HPRD, KEA, PhosphoSite, phosphoELM; PMID 10747973, 17081983]; MAPK10 [HPRD, KEA, PhosphoSite, phosphoELM; PMID 10747973, 17081983]; MAP2K1 [SIGNOR; PMID 35080342]; DYRK2 [PhosphoSite]
- Binding partners, no direction known: DAXX [HINT, HPRD; PMID 15016915, 20620219]; ENO2 [HPRD, SPIKE; PMID 16169070]; GTF2A2 [HPRD, SPIKE; PMID 11005381, 16189514]; HSF1 [BioGRID, DIP, HINT, HPRD; PMID 19758120, 20098725, 26727490, 29997244, 34458700, 12865437]; HSF2 [DIP, HINT, HPRD, IntAct; PMID 26727490, 12813038, 16336210, 33961781, 35271311]; HSP90AA1 [BioGRID, HINT, Lit-BM-17; PMID 18599869, 20885985, 26517842, 9222609, 11583998, 12621024, 16278218, 22367781]; HSPA1A [BioGRID, HPRD, SPIKE; PMID 9699716, 1628823, 16713569]; HSPA8 [BioGRID, HINT, HPRD, SPIKE; PMID 7639722, 16293251, 33961781, 16189514]; REPS1 [HPRD, SPIKE; PMID 12621024, 16189514]; STAT1 [HPRD, SPIKE; PMID 9880553, 16189514]; STUB1 [HINT, HPRD; PMID 16293251, 23344957]; SYMPK [HPRD, Lit-BM-17; PMID 14707147]; TAF7 [HPRD, SPIKE; PMID 11005381, 16189514]; TBP [HPRD, SPIKE; PMID 11005381, 16713569]; XRCC5 [BioGRID, HPRD; PMID 9325337]; XRCC6 [HPRD, SPIKE; PMID 11162511, 16189514]; YWHAE [HINT, HPRD; PMID 12917326, 15364926]

Intercellular roles and location: intracellular